L-tryptophan degradation via kynurenine pathway in Burkholderia multivorans (strain ATCC 17616 / 249)

Class: Amino-acid degradation

Sub-pathway: L-kynurenine from L-tryptophan
Step 1 of 2: Tryptophan 2,3-dioxygenase, gene kynA (Bmul_0718), UniProt A9AGH1, EC 1.13.11.11
  L-tryptophan + O2 = N-formyl-L-kynurenine [RHEA:24536]
  Cofactors: heme
  Function: Heme-dependent dioxygenase that catalyzes the oxidative cleavage of the L-tryptophan (L-Trp) pyrrole ring and converts L-tryptophan to N-formyl-L-kynurenine. Catalyzes the oxidative cleavage of the indole moiety.
  Evidence for the pathway: by sequence model
Step 2 of 2: Kynurenine formamidase, gene kynB (Bmul_0720), UniProt A9AGH3, EC 3.5.1.9
  N-formyl-L-kynurenine + H2O = L-kynurenine + formate + H(+) [RHEA:13009]
  Cofactors: Zn(2+)
  Function: Catalyzes the hydrolysis of N-formyl-L-kynurenine to L-kynurenine, the second step in the kynurenine pathway of tryptophan degradation.
  Evidence for the pathway: by sequence model
